Proposed model for Fyn-CD133 signaling to the PI3K pathway induces melanoma intrinsic and acquired resistance to anti-cancer agent in melanoma cells
Mechanisms of Melanoma Progression and Treatment Resistance: Role of Cancer Stem-like Cells. Youssef Al Hmada, et al. Cancers (Basel). 2024 Jan;16(2). PMC10814963, F4

A proposed model for Fyn-CD133 signaling to the PI3K pathway induces melanoma intrinsic and acquired resistance to anti-cancer agent in melanoma cells. (A) Fyn stimulated CD133 signaling to the PI3K pathway in melanoma population bearing the BRAF wild type (BRAFWT) is mediated by Fyn/CD133/PI3K/PDK1/AKT-induced inhibition of p27, Fyn/CD133/PI3K/AKT/MDM2-induced ubiquitination of p53 and Fyn/CD133/Grb2/Grb7/NRAS7BRAF/MEK/ERK-induced cell growth. (B) Intrinsic resistance of melanoma cells: Fyn stimulated CD133 signaling to the Grb2/Grb7/NRAS7BRAF/MEK/ERK pathway is responsible for acquired resistance of BRAF inhibitors (e.g., dabrafenib)

Automatic matches of the figure's words to Homo sapiens gene names (unchecked): BRAF, PTEN, FYN, GRB7, GRB2, MDM2
